# spermidine:(acceptor) oxidoreductase
KEGG reaction R01915

## Equation
Spermidine + Acceptor + H2O <=> 1,3-Diaminopropane + 4-Aminobutyraldehyde + Reduced acceptor

## Compounds
- H2O (C00001, H2O)
- Acceptor (C00028)
- Reduced acceptor (C00030)
- Spermidine (C00315, C7H19N3)
- 4-Aminobutyraldehyde (C00555, C4H9NO)
- 1,3-Diaminopropane (C00986, C3H10N2)

## Substrate-product pairs
- Spermidine / 1,3-Diaminopropane (RC00053)
- Spermidine / 4-Aminobutyraldehyde (RC00225)

## Pathways
- Arginine and proline metabolism (map00330)
- Metabolic pathways (map01100)

## Enzymes
- spermidine dehydrogenase (EC 1.5.99.6)

## Orthologs
- spermidine dehydrogenase (spdH, K00316)

## Cross-references
- RHEA: 14276
